Organism: Homo sapiens

Subunits
Chromatin assembly factor 1 subunit A (CHAF1A, UniProt Q13111). Core component of the CAF-1 complex, a complex thought to mediate chromatin assembly in DNA replication and DNA repair. Assembles histone octamers onto replicating DNA in vitro. CAF-1 performs the first step of the nucleosome assembly process, bringing newly synthesized histones H3 and H4 to replicating DNA; histones H2A/H2B can bind to this chromatin precursor subsequent to DNA replication to complete the histone octamer. CHAF1A binds to histones H3 and H4. It may play a role in heterochromatin maintenance in proliferating cells by bringing newly synthesized cbx proteins to heterochromatic DNA replication foci (By similarity).
Methyl-CpG-binding domain protein 1 (MBD1, UniProt Q9UIS9). Transcriptional repressor that binds CpG islands in promoters where the DNA is methylated at position 5 of cytosine within CpG dinucleotides. Binding is abolished by the presence of 7-mG that is produced by DNA damage by methylmethanesulfonate (MMS). Acts as transcriptional repressor and plays a role in gene silencing by recruiting AFT7IP, which in turn recruits factors such as the histone methyltransferase SETDB1. Probably forms a complex with SETDB1 and ATF7IP that represses transcription and couples DNA methylation and histone 'Lys-9' trimethylation. Isoform 1 and isoform 2 can also repress transcription from unmethylated promoters
Histone-lysine N-methyltransferase SETDB1 (SETDB1, UniProt Q15047), EC 2.1.1.43. Histone methyltransferase that specifically trimethylates 'Lys-9' of histone H3. H3 'Lys-9' trimethylation represents a specific tag for epigenetic transcriptional repression by recruiting HP1 (CBX1, CBX3 and/or CBX5) proteins to methylated histones. Mainly functions in euchromatin regions, thereby playing a central role in the silencing of euchromatic genes. H3 'Lys-9' trimethylation is coordinated with DNA methylation. Probably forms a complex with MBD1 and ATF7IP that represses transcription and couples DNA methylation and histone 'Lys-9' trimethylation. Its activity is dependent on MBD1 and is heritably maintained through DNA replication by being recruited by CAF-1. SETDB1 is targeted to histone H3 by TRIM28/TIF1B, a factor recruited by KRAB zinc-finger proteins.

Enzyme or complex: Replication-coupled CAF-1-MBD1-ETDB1 complex